sodium thiosulfate
Homo sapiens, Comparative Toxicogenomics Database, MeSH C017717

Effects on cell and tissue processes:
- sodium thiosulfate promotes the reaction [Cisplatin results in increased positive regulation of cell death], in Bone and Bones, Cell Line, Tumor (PMID 31978392)
